Equation: galactitol + NAD(+) = keto-L-tagatose + NADH + H(+)
Participants:
- galactitol: CHEBI:16813; formula C6H14O6, charge 0; SMILES OC[C@@H](O)[C@H](O)[C@H](O)[C@@H](O)CO
- NAD(+) [NAD(1−)]: CHEBI:57540; formula C21H26N7O14P2, charge -1; SMILES NC(=O)c1ccc[n+]([C@@H]2O[C@H](COP(=O)([O-])OP(=O)([O-])OC[C@H]3O[C@@H](n4cnc5c(N)ncnc54)[C@H](O)[C@@H]3O)[C@@H](O)[C@H]2O)c1
- keto-L-tagatose: CHEBI:134275; formula C6H12O6, charge 0; SMILES O=C(CO)[C@H](O)[C@H](O)[C@@H](O)CO
- NADH [NADH(2−)]: CHEBI:57945; formula C21H27N7O14P2, charge -2; SMILES NC(=O)C1=CN([C@@H]2O[C@H](COP(=O)([O-])OP(=O)([O-])OC[C@H]3O[C@@H](n4cnc5c(N)ncnc54)[C@H](O)[C@@H]3O)[C@@H](O)[C@H]2O)C=CC1
- H(+) [hydron]: CHEBI:15378; formula H, charge 1; SMILES [H+]
Reaction SMILES (left to right): OC[C@@H](O)[C@H](O)[C@H](O)[C@@H](O)CO.NC(=O)C1=CC=C[N+]([C@@H]2O[C@H](COP(=O)([O-])OP(=O)([O-])OC[C@H]3O[C@@H](N4C=NC5=C4N=CN=C5N)[C@H](O)[C@@H]3O)[C@@H](O)[C@H]2O)=C1>>O=C(CO)[C@H](O)[C@H](O)[C@@H](O)CO.NC(=O)C1=CN([C@@H]2O[C@H](COP(=O)([O-])OP(=O)([O-])OC[C@H]3O[C@@H](N4C=NC5=C4N=CN=C5N)[C@H](O)[C@@H]3O)[C@@H](O)[C@H]2O)C=CC1.[H+]
Status: approved, chemically balanced.

Enzymes curated in Swiss-Prot (1 proteins, 1 organisms):
- Cereibacter sphaeroides (Rhodobacter sphaeroides): (C0KTJ6; experimental; PMID:7551050)

Literature: PMID:7551050, PMID:20410293

Enzyme classification: EC 1.1.1.406, galactitol 2-dehydrogenase (L-tagatose-forming)
Cross-references: KEGG R11637; MetaCyc RXN-18467
Rhea entry RHEA:51688.
